Major terpenoid building blocks, isopentenyl diphosphate (IPP) and dimethylallyl diphosphate (DMAPP), are produced via two different biosynthetic routes: in some species by the so-called mevalonate pathway, and in others by the non-mevalonate or DOXP pathway. Both pathways produce the same key building blocks (IPP and DMAPP), essential in all forms of cellular life. They have apparently involved completely independently, and they share only one enzyme – Isopentenyl-diphosphate delta-isomerase (IPDDI). Historically the mevalonate pathway and its enzymes were thoroughly studied in eukaryotes. Some bacteria also use mevalonate pathway, and all of the corresponding genes were identified based on homology with eukaryotic counterparts [Ref.2,3]. Although usually bacteria have only one of the two pathways, there are exceptions: Listeria has boths. Plants also have both, but one of them (DOXP) is of plastid (bacterial) origin. All other eukaryotes and archaea appear to have only mevalonate pathway. ISPC seems to be a missing gene in Brucella ssp. Reconstruction of the mevalonate pathway in archaea including conjectures for some locally missing genes was described [Ref.4]. The alternative DOXP pathway, characteristic of most bacteria was not recognized until very recently (for a review see [Ref.5]), and some aspects of it remained obscure until recently [Ref.6,7].

These are the curators' notes on the SEED subsystem Isoprenoid Biosynthesis: Interconversions.